Hydroxymethylglutaryl-CoA synthase (ERG13, YML126C, UniProt P54839); also called HMG-CoA synthase, 3-hydroxy-3-methylglutaryl coenzyme A synthase

Organism: Saccharomyces cerevisiae S288C
EC: 2.3.3.10
General function: Involved in hydroxymethylglutaryl-CoA synthase activity
Specific function: This enzyme condenses acetyl-CoA with acetoacetyl-CoA to form HMG-CoA, which is the substrate for HMG-CoA reductase

Reactions
Acetyl-CoA + acetoacetyl-CoA + water => 3-Hydroxy-3-methylglutaryl-CoA + Coenzyme A
3-Hydroxy-3-methylglutaryl-CoA + hydron + Coenzyme A <=> Acetyl-CoA + water + acetoacetyl-CoA

Pathways
Cholesterol biosynthesis and metabolism CE(10:0) (PW002545); Cholesterol biosynthesis and metabolism CE(12:0) (PW002548); Cholesterol biosynthesis and metabolism CE(14:0) (PW002544); Cholesterol biosynthesis and metabolism CE(16:0) (PW002550); Cholesterol biosynthesis and metabolism CE(18:0) (PW002551); Butanoate metabolism (ec00650); Steroid biosynthesis (ec00100); Synthesis and degradation of ketone bodies (ec00072); Terpenoid backbone biosynthesis (ec00900); Valine, leucine and isoleucine degradation (ec00280)

Metabolites
Coenzyme A; Acetyl-CoA; acetoacetyl-CoA; 3-Hydroxy-3-methylglutaryl-CoA; hydron; (S)-3-hydroxy-3-methylglutaryl-CoA; water

Gene Ontology
Function: transferase activity, transferring acyl groups; transferase activity, transferring acyl groups, acyl groups converted into alkyl on transfer; hydroxymethylglutaryl-CoA synthase activity; catalytic activity; transferase activity
Process: lipid metabolic process; cellular lipid metabolic process; isoprenoid metabolic process; isoprenoid biosynthetic process; metabolic process; primary metabolic process

References
PMID 9169872, PMID 14562106, PMID 18407956